Organism: Lysinibacillus sphaericus (strain C3-41)

Sub-pathway: heme A from heme O
Step 1 of 1: Heme A synthase, gene ctaA (Bsph_1394), UniProt B1HPV0, EC 1.17.99.9
  Fe(II)-heme o + 2 A + H2O => Fe(II)-heme a + 2 AH2 [RHEA:63388]
  Cofactors: heme b
  Location: Cell membrane; Multi-pass membrane protein
  Evidence for the pathway: by sequence model

Pathway: heme A biosynthesis (porphyrin-containing compound metabolism) in Lysinibacillus sphaericus (strain C3-41).
